One subsystem of Curated model of A. baumannii AB0057 (BioModels MODEL2406250011), a genome-scale metabolic model of Acinetobacter baumannii AB0057: 191 reactions and 124 genes (part 1 of 2).

1. 1,2 diacylglycerol transport (extracellular to cytoplasm, n-C18:0)
   1,2-Diacyl-sn-glycerol (dioctadecanoyl, n-C18:0) [extracellular] → 1,2-Diacyl-sn-glycerol (dioctadecanoyl, n-C18:0) [cytoplasm]

2. meso-2,6-Diaminoheptanedioate transport via proton symport, reversible
   meso-2,6-Diaminoheptanedioate [extracellular] + proton [extracellular] ⇌ meso-2,6-Diaminoheptanedioate [cytoplasm] + proton [cytoplasm]

3. 2-Demethylmenaquinone 8 uptake via ABC transporter
   2-Demethylmenaquinone 8 [extracellular] + ATP [cytoplasm] + Water [cytoplasm] → 2-Demethylmenaquinone 8 [cytoplasm] + ADP [cytoplasm] + proton [cytoplasm] + hydrogenphosphate [cytoplasm]

4. 2-Hydroxyphenylacetate transport in via proton symport reversible
   2-Hydroxyphenylacetate [extracellular] + proton [extracellular] ⇌ 2-Hydroxyphenylacetate [cytoplasm] + proton [cytoplasm]

5. 2-Oxobutanoate transport via proton symport, reversible
   2-Oxobutanoate [extracellular] + proton [extracellular] ⇌ 2-Oxobutanoate [cytoplasm] + proton [cytoplasm]

6. L-Dopa transport in via proton symport
   L-dopa [extracellular] + proton [extracellular] → L-dopa [cytoplasm] + proton [cytoplasm]

7. 3-Methyl-2-oxopentanoate transport via proton symport reversible
   3-methyl-2-oxopentanoate [extracellular] + proton [extracellular] ⇌ 3-methyl-2-oxopentanoate [cytoplasm] + proton [cytoplasm]

8. 4-aminobenzoic acid transport via proton symport
   4-Aminobenzoate [extracellular] + proton [extracellular] → 4-Aminobenzoate [cytoplasm] + proton [cytoplasm]

9. (4-hydroxyphenyl)acetaldehyde transport in via proton symport reversible
   (4-hydroxyphenyl)acetaldehyde [extracellular] + proton [extracellular] ⇌ (4-hydroxyphenyl)acetaldehyde [cytoplasm] + proton [cytoplasm]

10. L-Dopa transport in via proton symport
   5-hydroxy-L-tryptophan [extracellular] + proton [extracellular] → 5-hydroxy-L-tryptophan [cytoplasm] + proton [cytoplasm]

11. 4 aminobutyrate reversible transport in via proton symport
   4-Aminobutanoate [extracellular] + proton [extracellular] ⇌ 4-Aminobutanoate [cytoplasm] + proton [cytoplasm]
   Genes: g.1744.peg.1418 or g.1744.peg.2985
   Rhea 28915, 28916; MetaNetX MNXR94994

12. Acetoacetate transport via proton symport
   acetoacetate [extracellular] + proton [extracellular] ⇌ acetoacetate [cytoplasm] + proton [cytoplasm]
   Genes: g.1744.peg.1187
   MetaNetX MNXR95207

13. Acetaldehyde reversible transport
   acetaldehyde [extracellular] ⇌ acetaldehyde [cytoplasm]
   MetaNetX MNXR95212

14. N-Acetyl-D-glucosamine transport via PEP:Pyr PTS, EC 2.7.1.69
   N-acetyl-D-glucosamine [extracellular] + Phosphoenolpyruvate [cytoplasm] → N-acetyl-D-glucosamine 6-phosphate(2-) [cytoplasm] + pyruvate [cytoplasm]
   Genes: unknown genes and g.1744.peg.1488 and unknown gene
   MetaNetX MNXR95253

15. Acetate reversible transport via proton symport
   acetate [extracellular] + proton [extracellular] ⇌ acetate [cytoplasm] + proton [cytoplasm]
   MetaNetX MNXR95429

16. Adenosine Transport Cnt3
   Adenosine [extracellular] + proton [extracellular] ⇌ Adenosine [cytoplasm] + proton [cytoplasm]

17. L-alanyl-L-aspartate transport via ABC system
   L-alanyl-L-aspartate [extracellular] + ATP [cytoplasm] + Water [cytoplasm] → ADP [cytoplasm] + L-alanyl-L-aspartate [cytoplasm] + proton [cytoplasm] + hydrogenphosphate [cytoplasm]
   Genes: g.1744.peg.474 or g.1744.peg.655 or g.1744.peg.922 or g.1744.peg.857

18. L-alanyl-L-glutamine transport via ABC system
   L-alanyl-L-glutamine [extracellular] + ATP [cytoplasm] + Water [cytoplasm] → ADP [cytoplasm] + L-alanyl-L-glutamine [cytoplasm] + proton [cytoplasm] + hydrogenphosphate [cytoplasm]
   Genes: g.1744.peg.655 or g.1744.peg.474 or g.1744.peg.857 or g.1744.peg.922

19. L-alanyl-L-glutamate transport via ABC system
   L-alanyl-L-glutamate [extracellular] + ATP [cytoplasm] + Water [cytoplasm] → ADP [cytoplasm] + L-alanyl-L-glutamate [cytoplasm] + proton [cytoplasm] + hydrogenphosphate [cytoplasm]
   Genes: g.1744.peg.474 or g.1744.peg.655 or g.1744.peg.857 or g.1744.peg.922

20. L-alanylglycine transport via ABC system
   L-alanylglycine [extracellular] + ATP [cytoplasm] + Water [cytoplasm] → ADP [cytoplasm] + L-alanylglycine [cytoplasm] + proton [cytoplasm] + hydrogenphosphate [cytoplasm]
   Genes: g.1744.peg.474 or g.1744.peg.655 or g.1744.peg.922 or g.1744.peg.857

21. L-alanyl-L-histidine transport via ABC system
   L-alanyl-L-histidine [extracellular] + ATP [cytoplasm] + Water [cytoplasm] → ADP [cytoplasm] + L-alanyl-L-histidine [cytoplasm] + proton [cytoplasm] + hydrogenphosphate [cytoplasm]
   Genes: g.1744.peg.655 or g.1744.peg.474 or g.1744.peg.922 or g.1744.peg.857

22. L-alanyl-L-leucine transport via ABC system
   L-alanyl-L-leucine [extracellular] + ATP [cytoplasm] + Water [cytoplasm] → ADP [cytoplasm] + L-alanyl-L-leucine [cytoplasm] + proton [cytoplasm] + hydrogenphosphate [cytoplasm]
   Genes: g.1744.peg.474 or g.1744.peg.655 or g.1744.peg.857 or g.1744.peg.922

23. L-alanyl-L-threonine transport via ABC system
   L-alanyl-L-threonine [extracellular] + ATP [cytoplasm] + Water [cytoplasm] → ADP [cytoplasm] + L-alanyl-L-threonine [cytoplasm] + proton [cytoplasm] + hydrogenphosphate [cytoplasm]
   Genes: g.1744.peg.474 or g.1744.peg.655 or g.1744.peg.857 or g.1744.peg.922

24. L alanine reversible transport via proton symport
   L-alanine [extracellular] + proton [extracellular] ⇌ L-alanine [cytoplasm] + proton [cytoplasm]
   Rhea 29443, 29444; MetaNetX MNXR95704

25. Alanine-Sodium symporter
   L-alanine [extracellular] + Sodium [extracellular] ⇌ L-alanine [cytoplasm] + Sodium [cytoplasm]
   Genes: g.1744.peg.2602

26. Allantoin transport in via proton symport
   Allantoin [extracellular] + proton [extracellular] ⇌ Allantoin [cytoplasm] + proton [cytoplasm]
   Genes: g.1744.peg.458 or g.1744.peg.783
   MetaNetX MNXR95770

27. Arbutin transport via PEPPyr PTS
   Arbutin [extracellular] + Phosphoenolpyruvate [cytoplasm] → Arbutin 6-phosphate [cytoplasm] + pyruvate [cytoplasm]
   Genes: g.1744.peg.1488 and unknown genes
   Rhea 34943, 34944; MetaNetX MNXR95932

28. L arginine transport in via proton symport
   L-argininium(1+) [extracellular] + proton [extracellular] → L-argininium(1+) [cytoplasm] + proton [cytoplasm]

29. Y+Lat2 Utilized Transport
   L-argininium(1+) [extracellular] + Ornithine [cytoplasm] ⇌ L-argininium(1+) [cytoplasm] + Ornithine [extracellular]
   Genes: g.1744.peg.3284

30. L asparagine reversible transport via proton symport
   L-asparagine [extracellular] + proton [extracellular] ⇌ L-asparagine [cytoplasm] + proton [cytoplasm]
   MetaNetX MNXR96066

31. L-aspartate transport via ABC system, EC 3.6.3.21
   L-aspartate(1-) [extracellular] + ATP [cytoplasm] + Water [cytoplasm] → ADP [cytoplasm] + L-aspartate(1-) [cytoplasm] + proton [cytoplasm] + hydrogenphosphate [cytoplasm]
   Genes: g.1744.peg.778 and g.1744.peg.766 and g.1744.peg.832 and g.1744.peg.126
   Rhea 29039, 29040; MetaNetX MNXR96103

32. L aspartate reversible transport via proton symport
   L-aspartate(1-) [extracellular] + proton [extracellular] ⇌ L-aspartate(1-) [cytoplasm] + proton [cytoplasm]
   MetaNetX MNXR96106

33. Transport of (R)-3-hydroxybutanoate [extraorganism-cytosol](passive)
   (R)-3-hydroxybutyrate [extracellular] ⇌ (R)-3-hydroxybutyrate [cytoplasm]
   Genes: g.1744.peg.1951

34. butanesulfonate transport via ABC system
   ATP [cytoplasm] + butanesulfonate [extracellular] + Water [cytoplasm] → ADP [cytoplasm] + butanesulfonate [cytoplasm] + proton [cytoplasm] + hydrogenphosphate [cytoplasm]
   Genes: (g.1744.peg.3515 or g.1744.peg.3229) and (g.1744.peg.1699 or g.1744.peg.1248) and g.1744.peg.408

35. Butyrate transport via proton symport
   butyrate [extracellular] + proton [extracellular] → butyrate [cytoplasm] + proton [cytoplasm]
   Genes: g.1744.peg.1187

36. Calcium transport via proton antiport, irreversible
   calcium(2+) [extracellular] + proton [cytoplasm] → calcium(2+) [cytoplasm] + proton [extracellular]
   Genes: unknown gene

37. Cadmium transport out via ABC system, EC 3.6.3.3, 3.6.3.46
   ATP [cytoplasm] + Cadmium [cytoplasm] + Water [cytoplasm] → ADP [cytoplasm] + Cadmium [extracellular] + proton [cytoplasm] + hydrogenphosphate [cytoplasm]
   Genes: g.1744.peg.3470 or g.1744.peg.241
   Rhea 12132, 12133; MetaNetX MNXR96495

38. cadmium transport out via antiport, reversible
   Cadmium [cytoplasm] + proton [extracellular] + potassium [extracellular] ⇌ Cadmium [extracellular] + proton [cytoplasm] + potassium [cytoplasm]
   Genes: g.1744.peg.265 or g.1744.peg.2598 or g.1744.peg.2584 or g.1744.peg.3157 or g.1744.peg.2059

39. potassium transport via uniport reversible (facilitated diffusion)
   potassium [extracellular] ⇌ potassium [cytoplasm]
   Genes: g.1744.peg.3570 or g.1744.peg.2412

40. potassium proton antiporter irreversible
   proton [extracellular] + potassium [cytoplasm] → proton [cytoplasm] + potassium [extracellular]
   Genes: g.1744.peg.1544 or g.1744.peg.1739

41. H+/K+ gastric/non-gastric P-ATPase and ABC ATPase, EC 3.6.3.10, 3.6.3.12
   ATP [cytoplasm] + Water [cytoplasm] + potassium [extracellular] → ADP [cytoplasm] + proton [extracellular] + potassium [cytoplasm] + hydrogenphosphate [cytoplasm]
   Genes: g.1744.peg.1372 or g.1744.peg.1481 or g.1744.peg.1497
   Rhea 16777, 16778; MetaNetX MNXR100657

42. Zinc transport out via antiport
   proton [extracellular] + potassium [extracellular] + Zinc [cytoplasm] ⇌ proton [cytoplasm] + potassium [cytoplasm] + Zinc [extracellular]
   Genes: g.1744.peg.265 or g.1744.peg.2598 or g.1744.peg.2059 or g.1744.peg.2584 or g.1744.peg.3157
   MetaNetX MNXR105279

43. Zinc transport via ABC system, EC 3.6.3.5
   ATP [cytoplasm] + Water [cytoplasm] + Zinc [extracellular] → ADP [cytoplasm] + proton [cytoplasm] + hydrogenphosphate [cytoplasm] + Zinc [cytoplasm]
   Genes: g.1744.peg.441 and g.1744.peg.76 and g.1744.peg.140
   Rhea 29795, 29796; MetaNetX MNXR105281

44. L-cysteinylglycine transport via ABC system
   ATP [cytoplasm] + L-cysteinylglycine [extracellular] + Water [cytoplasm] → ADP [cytoplasm] + L-cysteinylglycine [cytoplasm] + proton [cytoplasm] + hydrogenphosphate [cytoplasm]
   Genes: g.1744.peg.474 or g.1744.peg.655 or g.1744.peg.857 or g.1744.peg.922

45. choline transport via proton symport, reversible
   Choline [extracellular] + proton [extracellular] ⇌ Choline [cytoplasm] + proton [cytoplasm]
   Genes: g.1744.peg.1558 or g.1744.peg.2537 or g.1744.peg.1658 or g.1744.peg.3657 or g.1744.peg.3755 or g.1744.peg.3265

46. chorismate transport in/out via proton symport
   chorismate [extracellular] + proton [extracellular] ⇌ chorismate [cytoplasm] + proton [cytoplasm]

47. CO2 transporter via diffusion
   carbon dioxide [extracellular] ⇌ carbon dioxide [cytoplasm]
   Genes: unknown gene
   MetaNetX MNXR96810

48. Cobalt (Co+2) transport via diffusion (extracellular to cytoplasm)
   Co2+ [cytoplasm] ⇌ Co2+ [extracellular]
   Genes: g.1744.peg.3768 or g.1744.peg.2719
   Rhea 28578, 28579; MetaNetX MNXR96821

49. Cytosine transport in via proton symport
   cytosine [extracellular] + proton [extracellular] → cytosine [cytoplasm] + proton [cytoplasm]
   Genes: g.1744.peg.783 or g.1744.peg.458
   Rhea 29935, 29936; MetaNetX MNXR96929

50. Cyanate transport via proton symport
   Cyanate [extracellular] + proton [extracellular] → Cyanate [cytoplasm] + proton [cytoplasm]
   Genes: g.1744.peg.563
   Rhea 29231, 29232; MetaNetX MNXR96962

51. L cysteine reversible transport via proton symport
   L-cysteine [extracellular] + proton [extracellular] ⇌ L-cysteine [cytoplasm] + proton [cytoplasm]
   MetaNetX MNXR97027

52. Cytidine Transport in via Proton Symport, Reversible
   Cytidine [extracellular] + proton [extracellular] ⇌ Cytidine [cytoplasm] + proton [cytoplasm]

53. deoxyadenosine transport in via proton symport reversible
   2-deoxyadenosine [extracellular] + proton [extracellular] ⇌ 2-deoxyadenosine [cytoplasm] + proton [cytoplasm]

54. D-alanine transport via proton symport
   D-alanine [extracellular] + proton [extracellular] ⇌ D-alanine [cytoplasm] + proton [cytoplasm]
   Genes: g.1744.peg.2626 or g.1744.peg.105 or g.1744.peg.429 or g.1744.peg.294 or ((g.1744.peg.429 or g.1744.peg.105 or g.1744.peg.2626 or g.1744.peg.294) and unknown gene)
   Rhea 28903, 28904; MetaNetX MNXR97135

55. Dopamine transport out via proton symport
   dopaminium(1+) [cytoplasm] + proton [cytoplasm] → dopaminium(1+) [extracellular] + proton [extracellular]

56. d_Serine transport via proton symport
   proton [extracellular] + D-serine [extracellular] ⇌ proton [cytoplasm] + D-serine [cytoplasm]
   Genes: g.1744.peg.294 or g.1744.peg.429 or g.1744.peg.105 or g.1744.peg.2626

57. D lactate transport via proton symport
   proton [extracellular] + (R)-lactate [extracellular] ⇌ proton [cytoplasm] + (R)-lactate [cytoplasm]
   MetaNetX MNXR97838

58. Ethanolamine transport in via proton symport
   etha [extracellular] + proton [extracellular] → Ethanolamine [cytoplasm] + proton [cytoplasm]
   Genes: g.1744.peg.1792

59. ethanesulfonate transport via ABC system
   ATP [cytoplasm] + ethanesulfonate [extracellular] + Water [cytoplasm] → ADP [cytoplasm] + ethanesulfonate [cytoplasm] + proton [cytoplasm] + hydrogenphosphate [cytoplasm]
   Genes: (g.1744.peg.3515 or g.1744.peg.3229) and g.1744.peg.408 and (g.1744.peg.1248 or g.1744.peg.1699)

60. Ethanol reversible transport
   ethanol [extracellular] ⇌ ethanol [cytoplasm]
   Rhea 35267, 35268; MetaNetX MNXR97980

61. Iron (II) transport via ABC system
   ATP [cytoplasm] + Fe2+ [extracellular] + Water [cytoplasm] → ADP [cytoplasm] + Fe2+ [cytoplasm] + proton [cytoplasm] + hydrogenphosphate [cytoplasm]
   Genes: g.1744.peg.2018
   MetaNetX MNXR99504

62. Iron (III) transport via ABC system, EC 3.6.3.30
   ATP [cytoplasm] + Fe3+ [extracellular] + Water [cytoplasm] → ADP [cytoplasm] + Fe3+ [cytoplasm] + proton [cytoplasm] + hydrogenphosphate [cytoplasm]
   Genes: unknown gene
   Rhea 12332, 12333; MetaNetX MNXR99525

63. Ferrichrome ABC transport
   ATP [cytoplasm] + Ferrichrome [extracellular] + Water [cytoplasm] → ADP [cytoplasm] + Ferrichrome [cytoplasm] + proton [cytoplasm] + hydrogenphosphate [cytoplasm]
   Genes: g.1744.peg.1148 and unknown genes

64. Formate transport via diffusion
   Formate [extracellular] ⇌ Formate [cytoplasm]
   Rhea 29679, 29680; MetaNetX MNXR99620

65. D-fructose transport via PEP:Pyr PTS
   D-Fructose [extracellular] + Phosphoenolpyruvate [cytoplasm] → D-Fructose 1-phosphate [cytoplasm] + pyruvate [cytoplasm]
   Genes: g.1744.peg.1078 and unknown gene and g.1744.peg.1488 and g.1744.peg.1488 and g.1744.peg.1078
   MetaNetX MNXR99661

66. Fumarate reversible transport via symport
   Fumarate [extracellular] + proton [extracellular] ⇌ Fumarate [cytoplasm] + proton [cytoplasm]
   Genes: g.1744.peg.3583 or g.1744.peg.1976
   MetaNetX MNXR99713

67. galactarate transport in via proton symport
   D-Galactarate [extracellular] + proton [extracellular] ⇌ D-Galactarate [cytoplasm] + proton [cytoplasm]
   Genes: g.1744.peg.570

68. D-galactonate transport via proton symport, reversible
   D-Galactonate [extracellular] + proton [extracellular] ⇌ D-Galactonate [cytoplasm] + proton [cytoplasm]
   Genes: g.1744.peg.649
   Rhea 29835, 29836; MetaNetX MNXR99960

69. Galactitol transport via PEP:Pyr PTS
   galactitol [extracellular] + Phosphoenolpyruvate [cytoplasm] → Galactitol 1-phosphate [cytoplasm] + pyruvate [cytoplasm]
   Genes: unknown genes and g.1744.peg.1488 and unknown gene
   MetaNetX MNXR100018

70. D-glucosamine transport via PEP:Pyr PTS
   D-Glucosamine [extracellular] + Phosphoenolpyruvate [cytoplasm] → D-Glucosamine 6-phosphate [cytoplasm] + pyruvate [cytoplasm]
   Genes: unknown gene and g.1744.peg.1488
   MetaNetX MNXR100034

71. Glycoaldehydye reversible transport
   glycolaldehyde [extracellular] ⇌ glycolaldehyde [cytoplasm]
   MetaNetX MNXR100061

72. glucarate transport in via proton symport
   D-glucarate(2-) [extracellular] + proton [extracellular] ⇌ D-glucarate(2-) [cytoplasm] + proton [cytoplasm]
   Genes: g.1744.peg.570

73. D-glucose transport via PEP:Pyr PTS
   D-glucose [extracellular] + Phosphoenolpyruvate [cytoplasm] → D-Glucose 6-phosphate [cytoplasm] + pyruvate [cytoplasm]
   Genes: unknown gene and g.1744.peg.1488 and unknown genes
   MetaNetX MNXR100237

74. L glutamine reversible transport via proton symport
   L-glutamine [extracellular] + proton [extracellular] ⇌ L-glutamine [cytoplasm] + proton [cytoplasm]
   MetaNetX MNXR100260

75. L-glutamate transport via ABC system, EC 3.6.3.21
   ATP [cytoplasm] + L-glutamate(1-) [extracellular] + Water [cytoplasm] → ADP [cytoplasm] + L-glutamate(1-) [cytoplasm] + proton [cytoplasm] + hydrogenphosphate [cytoplasm]
   Genes: g.1744.peg.126 and g.1744.peg.832 and g.1744.peg.766 and g.1744.peg.778
   Rhea 29035, 29036; MetaNetX MNXR100299

76. L glutamate transport via proton symport  reversible
   L-glutamate(1-) [extracellular] + proton [extracellular] ⇌ L-glutamate(1-) [cytoplasm] + proton [cytoplasm]
   Genes: g.1744.peg.3455 or g.1744.peg.2614 or g.1744.peg.435
   MetaNetX MNXR100300

77. Na+/glutamate symport (reversible)
   L-glutamate(1-) [extracellular] + Sodium [extracellular] ⇌ L-glutamate(1-) [cytoplasm] + Sodium [cytoplasm]
   Genes: g.1744.peg.2614 or g.1744.peg.435 or g.1744.peg.1779 or g.1744.peg.3455

78. Glycyl-L-asparagine transport via ABC system
   ATP [cytoplasm] + Glycyl-L-asparagine [extracellular] + Water [cytoplasm] → ADP [cytoplasm] + Glycyl-L-asparagine [cytoplasm] + proton [cytoplasm] + hydrogenphosphate [cytoplasm]
   Genes: g.1744.peg.474 or g.1744.peg.655 or g.1744.peg.857 or g.1744.peg.922

79. Glycyl-L-aspartate transport via ABC system
   ATP [cytoplasm] + Glycyl-L-aspartate [extracellular] + Water [cytoplasm] → ADP [cytoplasm] + Glycyl-L-aspartate [cytoplasm] + proton [cytoplasm] + hydrogenphosphate [cytoplasm]
   Genes: g.1744.peg.474 or g.1744.peg.655 or g.1744.peg.857 or g.1744.peg.922

80. Glycine betaine transport via ABC system
   ATP [cytoplasm] + glycine betaine [extracellular] + Water [cytoplasm] → ADP [cytoplasm] + glycine betaine [cytoplasm] + proton [cytoplasm] + hydrogenphosphate [cytoplasm]
   Genes: g.1744.peg.3319
   Rhea 32783, 32784; MetaNetX MNXR100314

81. Glycine betaine transport via proton symport, reversible
   glycine betaine [extracellular] + proton [extracellular] ⇌ glycine betaine [cytoplasm] + proton [cytoplasm]
   Genes: g.1744.peg.3265
   MetaNetX MNXR100315

82. Glycolate transport via proton symport, reversible
   glycolate [extracellular] + proton [extracellular] ⇌ glycolate [cytoplasm] + proton [cytoplasm]
   Rhea 29411, 29412; MetaNetX MNXR100334

83. Gly-Cys ABC transporters
   ATP [cytoplasm] + Gly-Cys [extracellular] + Water [cytoplasm] → ADP [cytoplasm] + Gly-Cys [cytoplasm] + proton [cytoplasm] + hydrogenphosphate [cytoplasm]
   Genes: g.1744.peg.474 or g.1744.peg.655 or g.1744.peg.857 or g.1744.peg.922

84. Glycerol transport via channel
   Glycerol [cytoplasm] ⇌ Glycerol [extracellular]
   Rhea 29675, 29676; MetaNetX MNXR100343

85. Glycyl-L-glutamine transport via ABC system
   ATP [cytoplasm] + Glycyl-L-glutamine [extracellular] + Water [cytoplasm] → ADP [cytoplasm] + Glycyl-L-glutamine [cytoplasm] + proton [cytoplasm] + hydrogenphosphate [cytoplasm]
   Genes: g.1744.peg.474 or g.1744.peg.655 or g.1744.peg.922 or g.1744.peg.857

86. Glycyl-L-glutamate transport via ABC system
   ATP [cytoplasm] + Glycyl-L-glutamate [extracellular] + Water [cytoplasm] → ADP [cytoplasm] + Glycyl-L-glutamate [cytoplasm] + proton [cytoplasm] + hydrogenphosphate [cytoplasm]
   Genes: g.1744.peg.655 or g.1744.peg.474 or g.1744.peg.857 or g.1744.peg.922

87. Transport of Glycylleucine by the apical PEPT1 amino acid transporters across the brush border cells of the enterocytes of the intestine and renal cells
   Glycylleucine [extracellular] + proton [extracellular] → Glycylleucine [cytoplasm] + proton [cytoplasm]
   Genes: g.1744.peg.474 or g.1744.peg.655 or g.1744.peg.922 or g.1744.peg.857
   MetaNetX MNXR100350

88. Glycyl-L-methionine transport via ABC system
   ATP [cytoplasm] + Glycyl-L-methionine [extracellular] + Water [cytoplasm] → ADP [cytoplasm] + Glycyl-L-methionine [cytoplasm] + proton [cytoplasm] + hydrogenphosphate [cytoplasm]
   Genes: g.1744.peg.655 or g.1744.peg.474 or g.1744.peg.922 or g.1744.peg.857

89. Glycyl-L-phenylalanine transport via ABC system
   ATP [cytoplasm] + Glycylphenylalanine [extracellular] + Water [cytoplasm] → ADP [cytoplasm] + Glycylphenylalanine [cytoplasm] + proton [cytoplasm] + hydrogenphosphate [cytoplasm]
   Genes: g.1744.peg.474 or g.1744.peg.655 or g.1744.peg.857 or g.1744.peg.922

90. Glycyl-L-proline transport via ABC system
   ATP [cytoplasm] + Glycylproline [extracellular] + Water [cytoplasm] → ADP [cytoplasm] + Glycylproline [cytoplasm] + proton [cytoplasm] + hydrogenphosphate [cytoplasm]
   Genes: g.1744.peg.655 or g.1744.peg.474 or g.1744.peg.922 or g.1744.peg.857

91. Gly-Try ABC transporters
   ATP [cytoplasm] + Glycyl-L-tyrosine [extracellular] + Water [cytoplasm] → ADP [cytoplasm] + Glycyl-L-tyrosine [cytoplasm] + proton [cytoplasm] + hydrogenphosphate [cytoplasm]
   Genes: g.1744.peg.655 or g.1744.peg.474 or g.1744.peg.922 or g.1744.peg.857

92. Glycine reversible transport via proton symport
   Glycine [extracellular] + proton [extracellular] ⇌ Glycine [cytoplasm] + proton [cytoplasm]
   Genes: g.1744.peg.3265 or g.1744.peg.2626 or g.1744.peg.429 or g.1744.peg.105 or g.1744.peg.294
   Rhea 28899, 28900; MetaNetX MNXR100368

93. Glutathione transport
   Reduced glutathione [extracellular] → Reduced glutathione [cytoplasm]
   MetaNetX MNXR100449

94. Guanine transport
   Guanine [extracellular] ⇌ Guanine [cytoplasm]
   MetaNetX MNXR100465

95. guanine transport in via proton symport
   Guanine [extracellular] + proton [extracellular] → Guanine [cytoplasm] + proton [cytoplasm]

96. H2O transport via diffusion
   Water [extracellular] ⇌ Water [cytoplasm]
   Genes: unknown gene
   Rhea 29667, 29668; MetaNetX MNXR98641

Subsystem: Transport, extracellular